Reaction: Gibberellin A5 <=> Gibberellin A6
KEGG reaction R06348

Equation:
Gibberellin A5 <=> Gibberellin A6

Compounds:
* Gibberellin A6 (C11856, C19H22O6)
* Gibberellin A5 (C11871, C19H22O5)

Substrate-product pairs:
* Gibberellin A6 / Gibberellin A5 (RC01642)

Comment:
* GA 3-oxidase(2-oxoglutarate dependent dioxygenase),GA3ox
* unclear reaction
